Protoheme biosynthesis in Bacillus cereus (strain Q1)

Class: Porphyrin-containing compound metabolism

Member: Coproheme decarboxylase, gene chdC (BCQ_5229), UniProt B9IS21, EC 1.3.98.5
  Fe-coproporphyrin III + 2 H2O2 + 2 H(+) => heme b + 2 CO2 + 4 H2O [RHEA:56516]
  Fe-coproporphyrin III + H2O2 + H(+) => harderoheme III + CO2 + 2 H2O [RHEA:57940]
  harderoheme III + H2O2 + H(+) => heme b + CO2 + 2 H2O [RHEA:57944]
  Cofactors: Fe-coproporphyrin III
  Evidence for the pathway: by sequence model
